MNXR176426: flavin reductase (NADH)

Reaction: NADH + Oxidized- = Reduced-Flavins + NAD(+)
Not balanced or not checked.
Compounds:
- NADH (MNXM10; chebi:57945), C21H27N7O14P2, charge -2, SMILES NC(=O)C1=CN([C@@H]2O[C@H](COP(=O)([O-])OP(=O)([O-])OC[C@H]3O[C@@H](N4C=NC5=C4N=CN=C5N)[C@H](O)[C@@H]3O)[C@@H](O)[C@H]2O)C=CC1
- Oxidized- (MNXM588580; seedM:cpd27737), C12H9N4O2*, charge 0, SMILES [*]N1C2=CC(C)=C(C)C=C2N=C2C(=O)NC(=O)N=C21
- Reduced-Flavins (MNXM681093; seedM:cpd28069), C12H11N4O2*, charge 0, SMILES [*]N1C2=CC(C)=C(C)C=C2NC2C(=O)NC(=O)N=C21
- NAD(+) (MNXM8; chebi:57540), C21H26N7O14P2, charge -1, SMILES NC(=O)C1=CC=C[N+]([C@@H]2O[C@H](COP(=O)([O-])OP(=O)([O-])OC[C@H]3O[C@@H](N4C=NC5=C4N=CN=C5N)[C@H](O)[C@@H]3O)[C@@H](O)[C@H]2O)=C1
EC numbers: 1.5.1.36 (flavin reductase (NADH))

The same reaction in each source database:
- ModelSEED rxn22911 (flavin reductase (NADH); NADH-dependent flavin reductase; RXN-12446.c; flavin:NAD+ oxidoreductase; flavin:NADH oxidoreductase): NAD + Reduced-Flavins = NADH + 2 H+ + Oxidized-
